The 4 TMS Amastin (Amastin) Family (TC 1.H.3)

Transporter Classification Database family. Class 1: Channels/Pores; subclass 1.H: Paracellular Channels.

The 4 TMS Amastin (Amastin) Family Amastin is a transmembrane glycoprotein found on the cell surfaces of trypanosomatid parasites. Encoded by a large, diverse gene family, amastin was initially described from the intracellular, amastigote stage of Trypanosoma cruzi and Leishmania donovani. Genome sequences subsequently showed that the amastin repertoire is much larger in Leishmania relative to TrypanosomaJackson 2010 sequenced the genomic regions containing amastin loci from two related insect parasites (Leptomonas seymouri and Crithidia sp.) and estimated the phylogeny for these and other amastin sequences. Amastin includes four subfamilies with distinct genomic positions, secondary structures, and evolution, which were already differentiated in the ancestral trypanosomatid. Diversification in Leishmania was initiated from a single ancestral locus on chromosome 34, with rapid derivation of novel loci through transposition and accelerated sequence divergence. This is absent from related organisms showing that diversification occurred after the origin of Leishmania. Some amastin genes may have evolved novel functions crucial to cell function in leishmanial parasites after the acquisition of a vertebrate host (Jackson 2010). Amastins may be virulence genes in Leishmania species (Azizi et al. 2009). Amastins have been used for vaccine development (Bolhassani et al. 2011).